Biotransformation rule bt0297: Hydroquinone derivative -> cis,cis-4-Ketomuconic semialdehyde derivative (EAWAG-BBD)

Aerobic Likelihood: Likely
EAWAG-BBD Reaction(s):
- Hydroquinone (Oc1ccc(O)cc1) + O2 => cis,cis-4-Hydroxymuconic semialdehyde (O\C(\C=C/C([O-])=O)=C\C=O); catalysed by hydroquinone 1,2-dioxygenase (EC 1.13.11.-); reference: Spain JC, Gibson DT. Appl Environ Microbiol (1991) 57(3): 812-9.
Comments:
The reaction assigned to this rule produces an enol product. This quickly spontaneously tautomerizes to the keto form, thus the keto form is shown in this rule. This rule is part of the hydroquinone ring cleavage super rule.
Similarities:
bt0008: vic-Dihydroxybenzenoid --> extradiol ring cleavage
bt0041: 1-Amino-2-hydroxy-3-unsubstituted benzenoid --> distal extradiol ring cleavage
bt0254: vic-Dihydroxyaromatic --> intradiol ring cleavage